EC 4.1.1.38: phosphoenolpyruvate carboxykinase (diphosphate) (BRENDA)
Reaction: diphosphate + oxaloacetate = phosphate + phosphoenolpyruvate + CO2
Class: Lyases > Carbon-carbon lyases > Carboxy-lyases
Synonyms: carboxykinase, phosphopyruvate (pyrophosphate), PCK, PEP carboxykinase, PEP carboxylase, PEP carboxyphosphotransferase, PEPCK, PEPCTrP, phosphoenolpyruvate carboxykinase, phosphoenolpyruvate carboxykinase (pyrophosphate), Phosphoenolpyruvate carboxylase, phosphoenolpyruvate carboxylase (pyrophosphate), phosphoenolpyruvate carboxyphosphotransferase, phosphoenolpyruvate carboxytransphosphorylase, phosphoenolpyruvic carboxykinase, phosphoenolpyruvic carboxykinase (pyrophosphate), Phosphoenolpyruvic carboxylase, phosphoenolpyruvic carboxylase (pyrophosphate), phosphoenolpyruvic carboxytransphosphorylase, phosphopyruvate carboxykinase, phosphopyruvate carboxylase, phosphopyruvate carboxylase (pyrophosphate)
BRENDA pathways: C4 and CAM-carbon fixation; gluconeogenesis
KEGG pathways: Biosynthesis of secondary metabolites; Carbon fixation in photosynthetic organisms; Glycolysis / Gluconeogenesis; Microbial metabolism in diverse environments; Pyruvate metabolism
MetaCyc pathways: C4 photosynthetic carbon assimilation cycle, PEPCK type; gluconeogenesis I; superpathway of glyoxylate cycle and fatty acid degradation

Protein in Propionibacterium freudenreichii subsp. shermanii: studied in [Lochmueller 1966, Willard 1973, O'Brien 1974, O'Brien 1973, Wood 1985, Wood 1977]
Reaction and mechanism in Propionibacterium freudenreichii subsp. shermanii: diphosphate + oxaloacetate = phosphate + phosphoenolpyruvate + CO2 (in the reverse direction the addition of CO2 is only to the si face of phosphoenolpyruvate) [Willard 1973]; diphosphate + oxaloacetate = phosphate + phosphoenolpyruvate + CO2 (the mechanism involves the formation of pentavalent diphosphoenolpyruvate which then is carboxylated to yield oxaloacetate and diphosphate) [O'Brien 1973]
Natural substrates and products in Propionibacterium freudenreichii subsp. shermanii: phosphate + phosphoenolpyruvate + CO2 -> ? (ligand induced subunit interactions play a role in the control of the propionic acid fermentation) [O'Brien 1974]; phosphate + phosphoenolpyruvate + CO2 -> ? (the reaction is the source of the C4-dicarboxylic acids for anabolic reactions and for formation of succinate when it is the end product of the fermentation) [Wood 1985]
Substrates and products in Propionibacterium freudenreichii subsp. shermanii: phosphate + phosphoenolpyruvate + CO2 <=> diphosphate + oxaloacetate [Lochmueller 1966, O'Brien 1974]; phosphoenolpyruvate + phosphate => pyruvate + diphosphate (reaction is catalyzed in absence of CO2) [Lochmueller 1966]; phosphate + phosphoenolpyruvate + CO2 -> diphosphate + oxaloacetate [Willard 1973, O'Brien 1973, Wood 1977]; phosphoenolpyruvate + phosphate -> pyruvate + diphosphate (the addition of a proton to yield pyruvate is nonstereospecific, suggesting that enolpyruvate is ketonized after leaving the enzyme) [Willard 1973]; phosphoenolpyruvate + phosphate => pyruvate + diphosphate [O'Brien 1974]; phosphoenolpyruvate + phosphate => pyruvate + diphosphate (the pentavalent diphosphoenolpyruvate breaks down irreversibly to enolpyruvate and diphosphate) [O'Brien 1973]; phosphoenolpyruvate + phosphate -> pyruvate + diphosphate [Wood 1977]
Metals and ions in Propionibacterium freudenreichii subsp. shermanii: Co2+ (can partially replace Mn2+ or Mg2+ in activation) [Lochmueller 1966]; Mg2+ (Mn2+ or Mg2+ required) [Lochmueller 1966]; Mn2+ (Mn2+ or Mg2+ required) [Lochmueller 1966]; Co2+ (Mn2+, Mg2+ or Co2+ required) [Wood 1977]; Mg2+ (Mn2+, Mg2+ or Co2+ required) [Wood 1977]; Mn2+ (Mn2+, Mg2+ or Co2+ required) [Wood 1977]
Inhibitors (-) in Propionibacterium freudenreichii subsp. shermanii: Ca2+ [Lochmueller 1966]; diphosphate (at 1 mM) [Lochmueller 1966]; DL-malate [Lochmueller 1966, Wood 1977]; EDTA [Lochmueller 1966]; glycylglycine (higher inhibition at pH 7.8 than at pH 6.5) [Lochmueller 1966]; KCl (at pH 6.5) [Lochmueller 1966]; MgCl2 (at 7 mM) [Lochmueller 1966]; NaCl (at pH 6.5) [Lochmueller 1966]; oxaloacetate (at 7 mM) [Lochmueller 1966]; PCMB [Lochmueller 1966]; SO42- (competitive against phosphate) [Lochmueller 1966]; Tris-HCl (higher inhibition at pH 7.8 than at pH 6.5) [Lochmueller 1966]; Imidodiphosphate (competitive with respect to diphosphate) [Willard 1973, Wood 1977]; Methylene diphosphonate (competitive with respect to diphosphate) [Willard 1973, Wood 1977]; diphosphate [Wood 1977]; fumarate [Wood 1977]; thiols (formation of pyruvate from phosphoenolpyruvate and phosphate) [Wood 1977]
Source tissue in Propionibacterium freudenreichii subsp. shermanii: culture condition:D-lactate-grown cell (activity at different phases of growth with lactate) [Wood 1985]
Subunits in Propionibacterium freudenreichii subsp. shermanii: dimer (2 * 100000, the enzyme exists as monomer, dimer or tetramer, equilibrium sedimentation) [O'Brien 1974]; monomer (1 * 100000, the enzyme exists as monomer, dimer or tetramer, equilibrium sedimentation) [O'Brien 1974]; the dissociation of the tetrameric enzyme and association of monomeric enzyme to dimeric forms occurs during catalysis of the forward reaction, caused by the product oxaloacetate, or by malate or fumarate. The monomeric form and the dimeric form are less active than the tetrameric enzyme form [O'Brien 1974]; tetramer (4 * 100000, the enzyme exists as monomer, dimer or tetramer, equilibrium sedimentation) [O'Brien 1974]
Molecular weight in Propionibacterium freudenreichii subsp. shermanii: 430000 Da (low speed sedimentation without reaching equilibrium) [Lochmueller 1966]; 100000 Da (monomeric enzyme form,equilibrium sedimentation) [O'Brien 1974]; 224000 Da (dimeric enzyme form, equilibrium sedimentation) [O'Brien 1974, Wood 1977]; 378000 Da (tetrameric enzyme form, equilibrium sedimentation) [O'Brien 1974]; 97000 Da (monomeric enzyme form) [Wood 1977]; 430000 Da [Wood 1977]
pH optimum in Propionibacterium freudenreichii subsp. shermanii: 6.1-8 (formation of oxaloacetate) [Lochmueller 1966]; 7-7.5 (formation of phosphoenolpyruvate from oxaloacetate and diphosphate) [Lochmueller 1966]
pH range in Propionibacterium freudenreichii subsp. shermanii: 5.5-8.5 (pH 5.5: about 35% of maximal activity, pH 8.5: about 55% of maximal activity, formation of oxalacetate) [Lochmueller 1966]
pH stability in Propionibacterium freudenreichii subsp. shermanii: 4 (inactivation, even at 0°C) [Lochmueller 1966]; 4.5 (25°C, 5 h, little loss of activity) [Lochmueller 1966]; 8.2 (25°C, 0.2 M NaHCO3, 60% loss of activity after 30 min, rapid loss of activity above pH 8.2) [Lochmueller 1966]
Stability in Propionibacterium freudenreichii subsp. shermanii: 0.05 M phosphate buffer, 0.01 M or 0.001 M thiol, 0.01 mg protein per ml, stable [Lochmueller 1966]; 30 h dialysis against phosphate buffer containing 1 mM mercaptoethanol, with a change of buffer at 15 h, stable [Lochmueller 1966]

Protein in Entamoeba histolytica: PEPCK3 (C4LWQ8), PEPCK1 (C4LY96), PEPCK2 (C4M1E4) (PEPCK3 (C4LWQ8): isoform PEPCK3; PEPCK1 (C4LY96): isoform PEPCK1; PEPCK2 (C4M1E4): isoform PEPCK2) [Chiba 2015]
Substrates and products in Entamoeba histolytica: phosphate + phosphoenolpyruvate + CO2 <=> diphosphate + oxaloacetate [Chiba 2015]
Specific activity in Entamoeba histolytica: 3.9 µmol/min/mg (pH 6.5, 37°C) [Chiba 2015]; 8.9 µmol/min/mg (pH 6.5, 37°C) [Chiba 2015]; 23 µmol/min/mg (pH 6.5, 37°C) [Chiba 2015]
Localisation in Entamoeba histolytica: cytosol [Chiba 2015]
Subunits in Entamoeba histolytica: monomer (1 * 130000, SDS-PAGE, and trimer) [Chiba 2015]; monomer (1 * 130000, SDS-PAGE, monomer and trimer) [Chiba 2015]; trimer (3 * 130000, SDS-PAGE, and monomer) [Chiba 2015]; trimer (3 * 130000, SDS-PAGE, trimer and monomer) [Chiba 2015]
Molecular weight in Entamoeba histolytica: 142000 Da (gel filtration) [Chiba 2015]; 440000 Da (gel filtration) [Chiba 2015]
Names used in Entamoeba histolytica: PEPCK1 [Chiba 2015]; PEPCK2 [Chiba 2015]; PEPCK3 [Chiba 2015]

Protein in Selenomonas ruminantium: studied in [Asanuma 2001]
Substrates and products in Selenomonas ruminantium: ADP + phosphoenolpyruvate + CO2 <=> ATP + oxaloacetate [Asanuma 2001]; phosphate + phosphoenolpyruvate + CO2 -> diphosphate + oxaloacetate [Asanuma 2001]
Metals and ions in Selenomonas ruminantium: Mg2+ (and Mn2+ are required for maximal activity) [Asanuma 2001]; Mn2+ (and Mg2+ are required for maximal activity) [Asanuma 2001]
Activators (+) in Selenomonas ruminantium: ADP (specific requirement, no activity with GDP and IDP) [Asanuma 2001]
KM in Selenomonas ruminantium: 0.46 mM for ADP [Asanuma 2001]; 0.55 mM for phosphoenolpyruvate [Asanuma 2001]
Subunits in Selenomonas ruminantium: monomer (1 * 60000, SDS-PAGE) [Asanuma 2001]
Molecular weight in Selenomonas ruminantium: 60000 Da (gel filtration) [Asanuma 2001]
pH optimum in Selenomonas ruminantium: 7 [Asanuma 2001]
pH range in Selenomonas ruminantium: 6-8.5 (half-maximal activity at pH 6.0 and pH 8.5) [Asanuma 2001]
Names used in Selenomonas ruminantium: PCK [Asanuma 2001]

Protein in Gossypium hirsutum: studied in [Perl 1978]
Natural substrates and products in Gossypium hirsutum: phosphate + phosphoenolpyruvate + CO2 -> ? (enzyme is involved in an oxaloacetate anaplerotic system) [Perl 1978]
Substrates and products in Gossypium hirsutum: phosphate + phosphoenolpyruvate + CO2 -> diphosphate + oxaloacetate [Perl 1978]
Activators (+) in Gossypium hirsutum: phosphate (stimulates) [Perl 1978]
Inhibitors (-) in Gossypium hirsutum: diphosphate [Perl 1978]; phosphoenolpyruvate (at high concentration) [Perl 1978]
KM in Gossypium hirsutum: 1.2 mM for CO2 [Perl 1978]; 5 mM for phosphoenolpyruvate [Perl 1978]
Source tissue in Gossypium hirsutum: seed [Perl 1978]
pH optimum in Gossypium hirsutum: 8.2 [Perl 1978]
pH range in Gossypium hirsutum: 7.4-8.2 (about 50% of maximal activity at pH 7.4 and at pH 8.2) [Perl 1978]

Protein in Sorghum bicolor: studied in [Perl 1978]
Natural substrates and products in Sorghum bicolor: phosphate + phosphoenolpyruvate + CO2 -> ? (enzyme is involved in an oxaloacetate anaplerotic system) [Perl 1978]
Substrates and products in Sorghum bicolor: phosphate + phosphoenolpyruvate + CO2 -> diphosphate + oxaloacetate [Perl 1978]
KM in Sorghum bicolor: 0.036 mM for phosphoenolpyruvate [Perl 1978]
Source tissue in Sorghum bicolor: caryopsis [Perl 1978]
pH optimum in Sorghum bicolor: 8.1 [Perl 1978]
pH range in Sorghum bicolor: 7.2-8.5 (80% of maximal activity at pH 7.2 and at pH 8.5) [Perl 1978]

Protein in Acidipropionibacterium acidipropionici / Propionibacterium freudenreichii: studied in [Wood 1985]
Natural substrates and products in Acidipropionibacterium acidipropionici / Propionibacterium freudenreichii: phosphate + phosphoenolpyruvate + CO2 -> ? (the reaction is the source of the C4-dicarboxylic acids for anabolic reactions and for formation of succinate when it is the end product of the fermentation) [Wood 1985]
Source tissue in Acidipropionibacterium acidipropionici / Propionibacterium freudenreichii: culture condition:D-lactate-grown cell (activity at different phases of growth with lactate) [Wood 1985]; culture condition:D-lactate-grown cell (higher activity with lactate as substrate than with glucose as substrate) [Wood 1985]

Protein in Acetobacterium woodii: DSM 1030 [Eden 1983]
Natural substrates and products in Acetobacterium woodii: phosphate + phosphoenolpyruvate + CO2 -> ? (enzyme is involved in autotrophic CO2 fixation) [Eden 1983]
Substrates and products in Acetobacterium woodii: phosphate + phosphoenolpyruvate + CO2 -> diphosphate + oxaloacetate [Eden 1983]
Activators (+) in Acetobacterium woodii: phosphate (stimulates) [Eden 1983]

Protein in Actinobacillus succinogenes: studied in [Kim 2004]
Cloning in Actinobacillus succinogenes: overexpression in Escherichia coli K-12 has no effect on succinate fermentation. In phosphoenolpyruvate carboxylase mutant strain of Escherichia coli K-12 (ppc::kan), PEPCK overexpression increases succinate production 6.5fold [Kim 2004]
Names used in Actinobacillus succinogenes: PEPCK [Kim 2004]

Protein in Agrobacterium tumefaciens: studied in [Liu 2005]
Natural substrates and products in Agrobacterium tumefaciens: phosphate + phosphoenolpyruvate + CO2 <=> diphosphate + oxaloacetate (the enzyme is an acid-induced chromosomally encoded virulence factor in Agrobacterium tumefaciens) [Liu 2005]
Substrates and products in Agrobacterium tumefaciens: phosphate + phosphoenolpyruvate + CO2 <=> diphosphate + oxaloacetate [Liu 2005]

Protein in no activity in Clostridium thermocellum: studied in [Zhou 2013]

References:
[Lochmueller 1966] Lochmueller, H.; Wood, H.G.; Davis, J.J. Phosphoenolpyruvate carboxytransphosphorylase. II. Crystallization and properties (1966), J. Biol. Chem., 241, 5678-5691.
[Willard 1973] Willard, J.M.; Rose, I.A. Formation of enolpyruvate in the phosphoenolpyruvate carboxytransphosphorylase reaction (1973), Biochemistry, 12, 5241-5246.
[Perl 1978] Perl, M. Phosphoenol-pyruvate-carboxylase activity in cotton and Sorghum seeds and its relation to seedling development (1978), Planta, 139, 239-243.
[O'Brien 1974] O'Brien, W.E.; Wood, H.G. Carboxytransphosphorylase. 8. Ligand-mediated interaction of subunits as a possible control mechanism in Propionibacteria (1974), J. Biol. Chem., 249, 4917-4925.
[O'Brien 1973] O'Brien, W.E.; Singleton, R.; Wood, H.G. Phosphoenolpyruvate carboxytransphosphorylase. An investigation of the mechanism with 18 O (1973), Biochemistry, 12, 5247-5253.
[Wood 1985] Wood, H.G.; Goss, N.H. Phosphorylation enzymes of the propionic acid bacteria and the roles of ATP inorganic pyrophosphate, and polyphosphates (1985), Proc. Natl. Acad. Sci. USA, 82, 312-315.
[Eden 1983] Eden, G.; Fuchs, G. Autotrophic CO2 fixation in Acetobacterium woodii. II. Demonstration of enzymes involved (1983), Arch. Microbiol., 135, 68-73.
[Wood 1977] Wood, H.G.; O'Brien, W.E.; Michaels, G. Properties of carboxytransphosphorylase; pyruvate, phosphate dikinase; pyrophosphate-phosphofructikinase and pyrophosphate-acetate kinase and their roles in the metabolism of inorganic pyrophosphate (1977), Adv. Enzymol. Relat. Areas Mol. Biol., 45, 85-155.
[Asanuma 2001] Asanuma, N.; Hino, T. Molecular characterization, enzyme properties and transcriptional regulation of phosphoenolpyruvate carboxykinase and pyruvate kinase in a ruminal bacterium, Selenomonas ruminantium (2001), Microbiology, 147, 681-690.
[Kim 2004] Kim, P.; Laivenieks, M.; Vieille, C.; Zeikus, J.G. Effect of overexpression of Actinobacillus succinogenes phosphoenolpyruvate carboxykinase on succinate production in Escherichia coli (2004), Appl. Environ. Microbiol., 70, 1238-1241.
[Liu 2005] Liu, P.; Wood, D.; Nester, E.W. Phosphoenolpyruvate carboxykinase is an acid-induced chromosomally encoded virulence factor in Agrobacterium tumefaciens (2005), J. Bacteriol., 187, 6039-6045.
[Zhou 2013] Zhou, J.; Olson, D.G.; Argyros, D.A.; Deng, Y.; van Gulik, W.M.; van Dijken, J.P.; Lynd, L.R. Atypical glycolysis in Clostridium thermocellum (2013), Appl. Environ. Microbiol., 79, 3000-3008.
[Chiba 2015] Chiba, Y.; Kamikawa, R.; Nakada-Tsukui, K.; Saito-Nakano, Y.; Nozaki, T. Discovery of PPi-type phosphoenolpyruvate carboxykinase genes in eukaryotes and bacteria (2015), J. Biol. Chem., 290, 23960-23970 .